MNXR179787: R_melibiose_galactohydrolase

Reaction: melibiose (MNXM1103965) + H2O (WATER) = alpha-D-glucose (MNXM1105027) + D-galactose (MNXM1108176)
Mass and charge balanced.
Compounds:
- melibiose (MNXM1103965; chebi:28053), C12H22O11, charge 0, SMILES OC[C@H]1O[C@H](OC[C@H]2OC(O)[C@H](O)[C@@H](O)[C@@H]2O)[C@H](O)[C@@H](O)[C@H]1O
- H2O (WATER; mnx:WATER), H2O, charge 0, SMILES [H]O[H]
- alpha-D-glucose (MNXM1105027; chebi:17925), C6H12O6, charge 0, SMILES OC[C@H]1O[C@H](O)[C@H](O)[C@@H](O)[C@@H]1O
- D-galactose (MNXM1108176; chebi:4139), C6H12O6, charge 0, SMILES OC[C@H]1OC(O)[C@H](O)[C@@H](O)[C@H]1O

The same reaction in each source database:
- ModelSEED rxn31411 (R_melibiose_galactohydrolase; R_R01101_c; melibiose galactohydrolase (glc-A)): H2O + Melibiose = Galactose + alpha-D-Glucose
- ModelSEED rxn34775 (melibiose galactohydrolase (glc-A); R_MGHA; R_melibiose_galactohydrolase): H2O + Melibiose = Galactose + alpha-D-Glucose
